Type: protein
Organism: Homo sapiens

Curated causal relations that act on it:
ETS1 (Protein C-ets-1) increases the expression of [this protein].
  Evidence (PMID 16300938; Homo sapiens, HT-1080 cell): We speculate that the "mesenchymal signature" of alpha11 integrin gene expression is controlled by the activity of Sp1/Sp3, fibroblast-specific combinations of Ets family members and yet unidentified enhancer-binding transcription factors.

SP1 (Transcription factor Sp1) increases the expression of [this protein].
  Evidence (PMID 16300938; Homo sapiens, HT-1080 cell): We speculate that the "mesenchymal signature" of alpha11 integrin gene expression is controlled by the activity of Sp1/Sp3, fibroblast-specific combinations of Ets family members and yet unidentified enhancer-binding transcription factors.

SP3 (Transcription factor Sp3) increases the expression of [this protein].
  Evidence (PMID 16300938; Homo sapiens, HT-1080 cell): We speculate that the "mesenchymal signature" of alpha11 integrin gene expression is controlled by the activity of Sp1/Sp3, fibroblast-specific combinations of Ets family members and yet unidentified enhancer-binding transcription factors.

Regulated entity: ITGA11
Identifier: Q9UKX5
Protein name: Integrin alpha-11